PABPC1
Type: protein
Organism: Homo sapiens
Identifier: P11940
Protein name: Polyadenylate-binding protein 1

Curated causal relations that act on it:
- DDX3X (ATP-dependent RNA helicase DDX3X) up-regulates the activity of PABPC1 by binding.
  Evidence (PMID 21883093; Homo sapiens): In the present study, we indentified the SG marker PABP1 [poly(A)-binding protein 1] as another direct interaction partner of DDX3. Interestingly, down-regulation of DDX3 interfered with SG assembly, led to nuclear accumulation of PABP1 and reduced cell viability following stress. Conversely, supplementation with a shRNA (short hairpin RNA)-resistant DDX3 restored SG formation, the translocation of PABP1 into SGs and cell survival.
- LARP4B (La-related protein 4B) up-regulates the activity of PABPC1 by binding.
  Evidence (PMID 20573744; Homo sapiens): Here we show that LARP4B is a cytoplasmic protein that co-sediments with polysomes and accumulates upon stress induction in stress granules. Biochemical studies further show that the protein interacts with two key factors of the translational machinery, namely, the cytoplasmic poly(A) binding protein (PABPC1) and the receptor for activated C Kinase (RACK1). The biochemical and functional data of LARP4B presented in this study suggest a possible mode of action of LARP4B in translation. Assuming that LARP4B interacts with mRNA-associated PABPC1 and RACK1 simultaneously, it may form a bridge between the 3′ end of mRNAs and the initiating ribosome. This process would lead to mRNA circularization, possibly in an analogous way as it has been described for PABPC1 and eIF4G, the scaffold protein of the cap-binding complex.
- NFX1 (Transcriptional repressor NF-X1) up-regulates the activity of PABPC1 by binding.
  Evidence (PMID 17267499; Homo sapiens, HFK cell): NFX1-123 augments the activation of hTERT expression through interactions with PABPCs
- MKRN1 (E3 ubiquitin-protein ligase makorin-1) up-regulates the activity of PABPC1 by ubiquitination.
  Evidence (PMID 31640799; Homo sapiens, HEK-293 cell): We show that MKRN1 directly binds to the cytoplasmic poly(A)-binding protein (PABPC1) and associates with polysomes. MKRN1 is positioned upstream of poly(A) tails in mRNAs in a PABPC1-dependent manner. Ubiquitin remnant profiling and in vitro ubiquitylation assays uncover PABPC1 and ribosomal protein RPS10 as direct ubiquitylation substrates of MKRN1.Our data show that MKRN1 associates with polysomes and ubiquitylates RPS10, indicating a role in translational control. We hypothesize that ribosomes encountering the MKRN1-PABPC1 complex are stalled, possibly via ubiquitylation of RPS10 on K107 and other MKRN1 substrates.
- MKRN3 (E3 ubiquitin-protein ligase makorin-3) down-regulates the activity of PABPC1 by ubiquitination.
  Evidence (PMID 33744966; Homo sapiens): MKRN3-mediated ubiquitination was found to attenuate the binding of PABPs to the poly(A) tails of mRNA Altogether, it is thus clear that the ubiquitination of PABPC1 or PABPC4 by MKRN3 negatively regulates the formation of translation initiation complex (TIC), attenuates their binding to poly (A)-tail contained mRNAs, and leads to the shortened poly (A) tail-length of GNRH1 mRNA.